GSPT2 (G1 to S phase transition 2)
Signalling relations curated in SPIKE. Organism: Homo sapiens.

Member of: NMD surveillance complex (complex)
Interacts with: ETF1 (IP) [PMID 16189514]